# FIBP
Organism: Homo sapiens
Identifier: O43427
Protein name: Acidic fibroblast growth factor intracellular-binding protein

Regulation collected from pathway and interaction resources:
1. CSNK2A1 (Casein kinase II subunit alpha) acts on FIBP [HPRD, PhosphoPoint; PMID 12145206]
2. AR (Androgen receptor) regulates transcription of FIBP [HTRIdb; PMID 20610535]
3. Binding partners, no direction known: C2CD5 [HINT, IntAct; PMID 17353931, 33961781]; CSNK2B [HPRD, SPIKE; PMID 12145206, 16713569]; FGF1 [HPRD, Lit-BM-17; PMID 9806903]; FGFBP1 [HPRD, SPIKE; PMID 11509569, 16713569]; RNF32 [HPRD, SPIKE; PMID 16169070]

Intercellular roles and location: intracellular
NetPath pathways: Fibroblast growth factor-1 (FGF1)